Drug: Gamithromycin (USAN/INN)
KEGG drug D06598

Properties:
- Formula: C40H76N2O12
- Exact mass: 776.5398
- Mol weight: 777.04

Efficacy:
- Antibacterial (veterinary), Protein biosynthesis inhibitor

Targets:
- 50S ribosomal subunit

Pathways of the targets:
- Ribosome (ko03010)

Class:
- Antibacterial
- DG01551  Macrolide antibiotic
- DG01875  15-Membered ring macrolide antibiotic

Classification:
- Drug groups > Antibacterial > DG01551  Macrolide antibiotic > DG01875  15-Membered ring macrolide antibiotic
- Antimicrobials > Antibacterials > Protein biosynthesis inhibitor > Macrolide

Cross-references:
- CAS: 145435-72-9
- PubChem: 47208249
- LigandBox: D06598
